Type: protein
Organism: Homo sapiens

Curated causal relations that act on it:
PKA (protein family: PRKACA, PRKACG, PRKACB) up-regulates the activity of [this protein] by phosphorylation at Ser359 (HKDRRKGsLDVKAVA).
  Evidence (PMID 22673573; Homo sapiens, HeLa cell; done): We show that under elevated cAMP conditions, PKA acts to phosphorylate [this protein] on serine 359 and this action serves to enhance the activity of the enzyme.

Regulated entity: PDE8A
Identifier: O60658
Protein name: High affinity cAMP-specific and IBMX-insensitive 3',5'-cyclic phosphodiesterase 8A